Transport in Mycobacterium tuberculosis H37Rv
Subsystem of OptFlux repository model iNJ661m, a genome-scale metabolic model of Mycobacterium tuberculosis H37Rv. It holds 101 reactions and 61 genes.

- acetyl-cystine-bimane [cytoplasm] ⇌ acetyl-cystine-bimane [extracellular]. acysbmn transport mtb, no gene assigned.
- L-Alanine [extracellular] + H [extracellular] ⇌ L-Alanine [cytoplasm] + H [cytoplasm]. L alanine reversible transport via proton symport, no gene assigned.
- D-Arabinose [extracellular] + ATP [cytoplasm] + H2O [cytoplasm] → ADP [cytoplasm] + D-Arabinose [cytoplasm] + H [cytoplasm] + Phosphate [cytoplasm]. L arabinose transport via ABC system, no gene assigned.
- L-Arabinose [extracellular] + ATP [cytoplasm] + H2O [cytoplasm] → ADP [cytoplasm] + L-Arabinose [cytoplasm] + H [cytoplasm] + Phosphate [cytoplasm]. L arabinose transport via ABC system (EC 3.6.3.17), no gene assigned.
- L-Arabinose [extracellular] + H [extracellular] ⇌ L-Arabinose [cytoplasm] + H [cytoplasm]. L arabinose transport via proton symport, no gene assigned.
- L-Arginine [extracellular] ⇌ L-Arginine [cytoplasm]. L arginine transport via diffusion, encoded by rocE [Rv2320c].
- L-Asparagine [extracellular] + H [extracellular] ⇌ L-Asparagine [cytoplasm] + H [cytoplasm]. L asparagine reversible transport via proton symport, encoded by ansP1 [Rv2127] or ansP2 [Rv0346c].
- L-Aspartate [extracellular] + H [extracellular] ⇌ L-Aspartate [cytoplasm] + H [cytoplasm]. L aspartate reversible transport via proton symport, no gene assigned.
- ATP [cytoplasm] + H2O [cytoplasm] + H [cytoplasm] → ADP [cytoplasm] + 2 H [extracellular] + Phosphate [cytoplasm]. H exporting ATPase (EC 3.6.3.6), encoded by atpB [Rv1304] and atpE [Rv1305] and atpF [Rv1306] and atpH [Rv1307] and atpA [Rv1308] and atpG [Rv1309] and atpD [Rv1310] and atpC [Rv1311].
- beta-Alanine [extracellular] + H [extracellular] ⇌ beta-Alanine [cytoplasm] + H [cytoplasm]. beta alanine reversible transport via proton symport, encoded by gabP [Rv0522].
- bimane [cytoplasm] ⇌ bimane [extracellular]. bimane transport diffusion, no gene assigned.
- ATP [cytoplasm] + 2 Calcium [cytoplasm] + H2O [cytoplasm] → ADP [cytoplasm] + 2 Calcium [extracellular] + H [extracellular] + Phosphate [cytoplasm]. Ca ATPase, encoded by ctpI [Rv0107c].
- Calcium [cytoplasm] + H [extracellular] ⇌ Calcium [extracellular] + H [cytoplasm]. calcium transport inout via proton antiporter, encoded by chaA [Rv1607].
- ATP [cytoplasm] + Choline [extracellular] + H2O [cytoplasm] → ADP [cytoplasm] + Choline [cytoplasm] + H [cytoplasm] + Phosphate [cytoplasm]. choline transport via ABC system, encoded by proZ [Rv3756c] and proW [Rv3757c] and proV [Rv3758c] and proX [Rv3759c].
- ATP [cytoplasm] + Citrate [extracellular] + H2O [cytoplasm] → ADP [cytoplasm] + Citrate [cytoplasm] + H [cytoplasm] + Phosphate [cytoplasm]. citrate transport via ABC system, no gene assigned.
- CO2 [extracellular] ⇌ CO2 [cytoplasm]. CO2 transporter via diffusion, no gene assigned.
- Coenzyme-A [extracellular] ⇌ Coenzyme-A [cytoplasm]. CoA transporter, no gene assigned.
- Co2 [cytoplasm] ⇌ Co2 [extracellular]. cobalt transport inout via permease no H, encoded by corA [Rv1239c].
- Carbon-monoxide [cytoplasm] ⇌ Carbon-monoxide [extracellular]. CO transporter via diffusion, no gene assigned.
- ATP [cytoplasm] + L-Carnitine [extracellular] + H2O [cytoplasm] → ADP [cytoplasm] + L-Carnitine [cytoplasm] + H [cytoplasm] + Phosphate [cytoplasm]. L carnitine transport via ABC system, encoded by proZ [Rv3756c] and proW [Rv3757c] and proV [Rv3758c] and proX [Rv3759c].
- Cytidine [extracellular] + H [extracellular] ⇌ Cytidine [cytoplasm] + H [cytoplasm]. cytidine transport in via proton symport reversible, no gene assigned.
- Chloride [extracellular] ⇌ Chloride [cytoplasm]. chlorideion transport out via diffusion, encoded by Rv0143c.
- D-Alanine [extracellular] + H [extracellular] ⇌ D-Alanine [cytoplasm] + H [cytoplasm]. D alanine transport via proton symport, encoded by cycA [Rv1704c].
- H [extracellular] + D-Serine [extracellular] ⇌ H [cytoplasm] + D-Serine [cytoplasm]. D serine transport via proton symport, encoded by cycA [Rv1704c].
- Ethanolamine [extracellular] ⇌ Ethanolamine [cytoplasm]. ethanolamine transport via diffusion extracellular, no gene assigned.
- ATP [cytoplasm] + Fe2 [extracellular] + H2O [cytoplasm] → ADP [cytoplasm] + Fe2 [cytoplasm] + H [cytoplasm] + Phosphate [cytoplasm]. iron II transport via ABC system, encoded by irtA [Rv1348] and irtB [Rv1349].
- ATP [cytoplasm] + Fe3 [extracellular] + H2O [cytoplasm] → ADP [cytoplasm] + Fe3 [cytoplasm] + H [cytoplasm] + Phosphate [cytoplasm]. iron III transport via ABC system (EC 3.6.3.30), encoded by irtA [Rv1348] and irtB [Rv1349].
- Fumarate [extracellular] + H [extracellular] ⇌ Fumarate [cytoplasm] + H [cytoplasm]. fumarate reversible transport via symport, encoded by dctA [Rv2443].
- D-Galactose [extracellular] + H [extracellular] → D-Galactose [cytoplasm] + H [cytoplasm]. D galactose transport in via proton symport, encoded by sugI [Rv3331].
- ATP [cytoplasm] + D-Glucose [extracellular] + H2O [cytoplasm] → ADP [cytoplasm] + D-Glucose [cytoplasm] + H [cytoplasm] + Phosphate [cytoplasm]. D glucose transport via ABC system (EC 3.6.3.17), encoded by sugA [Rv1236] and sugB [Rv1237] and sugC [Rv1238].
- L-Glutamate [extracellular] + H [extracellular] ⇌ L-Glutamate [cytoplasm] + H [cytoplasm]. L glutamate transport via proton symport reversible, no gene assigned.
- ATP [cytoplasm] + Glycine-betaine [extracellular] + H2O [cytoplasm] → ADP [cytoplasm] + Glycine-betaine [cytoplasm] + H [cytoplasm] + Phosphate [cytoplasm]. Glycine betaine transport via ABC system, encoded by proZ [Rv3756c] and proW [Rv3757c] and proV [Rv3758c] and proX [Rv3759c].
- ATP [cytoplasm] + Glycerol-3-phosphate [extracellular] + H2O [cytoplasm] → ADP [cytoplasm] + Glycerol-3-phosphate [cytoplasm] + H [cytoplasm] + Phosphate [cytoplasm]. sn Glycerol 3 phosphate transport via ABC system (EC 3.6.3.20), encoded by ugpC [Rv2832c] and ugpB [Rv2833c] and ugpE [Rv2834c] and ugpA [Rv2835c].
- Glycerol [cytoplasm] ⇌ Glycerol [extracellular]. glycerol transport via channel, no gene assigned.
- Glycine [extracellular] + H [extracellular] ⇌ Glycine [cytoplasm] + H [cytoplasm]. glycine reversible transport via proton symport, encoded by cycA [Rv1704c].
- Reduced-glutathione [extracellular] → Reduced-glutathione [cytoplasm]. glutathione transport, no gene assigned.
- carbonic-acid [extracellular] ⇌ carbonic-acid [cytoplasm]. H2CO3 transport, no gene assigned.
- H2O [extracellular] ⇌ H2O [cytoplasm]. H2O transport via diffusion, no gene assigned.
- Hydrogen-sulfide [cytoplasm] → Hydrogen-sulfide [extracellular]. h2s transport, no gene assigned.
- H2 [cytoplasm] ⇌ H2 [extracellular]. hydrogen transport, no gene assigned.
- H [extracellular] + Hexadecanoate-n-C160 [extracellular] → H [cytoplasm] + Hexadecanoate-n-C160 [cytoplasm]. Hexadecanoate transport via proton symport, no gene assigned.
- H [extracellular] + L-Histidine [extracellular] ⇌ H [cytoplasm] + L-Histidine [cytoplasm]. L histidine reversible transport via proton symport, no gene assigned.
- Indole-3-acetaldehyde [cytoplasm] ⇌ Indole-3-acetaldehyde [extracellular]. Indoleacetaldehyde transport extracellular, no gene assigned.
- H [extracellular] + L-Isoleucine [extracellular] ⇌ H [cytoplasm] + L-Isoleucine [cytoplasm]. L isoleucine reversible transport via proton symport, no gene assigned.
- ATP [cytoplasm] + H2O [cytoplasm] + Lactose [extracellular] → ADP [cytoplasm] + H [cytoplasm] + Lactose [cytoplasm] + Phosphate [cytoplasm]. lactose transport via ABC system import, encoded by uspA [Rv2316] and uspB [Rv2317] and uspC [Rv2318].
- H [extracellular] + L-Leucine [extracellular] ⇌ H [cytoplasm] + L-Leucine [cytoplasm]. L leucine reversible transport via proton symport, no gene assigned.
- L-Lysine [extracellular] ⇌ L-Lysine [cytoplasm]. L lysine transport via diffusion, encoded by rocE [Rv2320c].
- ATP [cytoplasm] + H2O [cytoplasm] + Maltoheptaose [extracellular] → ADP [cytoplasm] + H [cytoplasm] + Maltoheptaose [cytoplasm] + Phosphate [cytoplasm]. maltoheptaose transport via ABC system, encoded by sugA [Rv1236] and sugB [Rv1237] and sugC [Rv1238].
- ATP [cytoplasm] + H2O [cytoplasm] + Maltose [extracellular] → ADP [cytoplasm] + H [cytoplasm] + Maltose [cytoplasm] + Phosphate [cytoplasm]. maltose transport via ABC system (EC 3.6.3.19), encoded by sugA [Rv1236] and sugB [Rv1237] and sugC [Rv1238].
- H [extracellular] + L-Malate [extracellular] ⇌ H [cytoplasm] + L-Malate [cytoplasm]. L malate reversible transport via proton symport, encoded by dctA [Rv2443].
- Methanol [extracellular] ⇌ Methanol [cytoplasm]. Methanol diffusion, no gene assigned.
- ATP [cytoplasm] + H2O [cytoplasm] + L-Methionine [extracellular] → ADP [cytoplasm] + H [cytoplasm] + L-Methionine [cytoplasm] + Phosphate [cytoplasm]. L methionine transport via ABC system, no gene assigned.
- magnesium [cytoplasm] ⇌ magnesium [extracellular]. magnesium transport inout via permease no H, encoded by corA [Rv1239c].
- Nitrite [cytoplasm] ⇌ Nitrite [extracellular]. nark, encoded by narK3 [Rv0261c] or narU [Rv0267] or (narK2 [Rv1737c] and narK1 [Rv2329c]).
- H [extracellular] + Sodium [cytoplasm] ⇌ H [cytoplasm] + Sodium [extracellular]. sodium proton antiporter HNA is 11, encoded by yjcE [Rv2287].
- Ammonium [extracellular] ⇌ Ammonium [cytoplasm]. ammonia reversible transport, encoded by amt [Rv2920c].
- Nitrite [cytoplasm] + Nitrate [extracellular] → Nitrite [extracellular] + Nitrate [cytoplasm]. nitrate transport in via nitrite antiport, encoded by narK2 [Rv1737c] and narK2 [Rv1737c].
- Nitric-oxide [extracellular] ⇌ Nitric-oxide [cytoplasm]. NO transport diffusion, no gene assigned.
- O2 [extracellular] ⇌ O2 [cytoplasm]. o2 transport diffusion, no gene assigned.
- H [extracellular] + octadecanoate-n-C180 [extracellular] → H [cytoplasm] + octadecanoate-n-C180 [cytoplasm]. Octadecanoate transport via proton symport, no gene assigned.
- Ornithine [extracellular] ⇌ Ornithine [cytoplasm]. ornithine transport via diffusion extracellular to periplasm, encoded by rocE [Rv2320c].
- H [extracellular] + Phenylacetic-acid [extracellular] ⇌ H [cytoplasm] + Phenylacetic-acid [cytoplasm]. phenylacetate transport in via proton symporter, no gene assigned.
- phthiocerol-dimycocerosate-A-Mtb [cytoplasm] → phthiocerol-dimycocerosate-A-Mtb [extracellular]. pdima translocase, encoded by lppX [Rv2945c].
- phenol-palmitic-acid [extracellular] ⇌ phenol-palmitic-acid [cytoplasm]. phenol palmitic acid via diffusion extracellular, no gene assigned.
- H [extracellular] + L-Phenylalanine [extracellular] ⇌ H [cytoplasm] + L-Phenylalanine [cytoplasm]. L phenylalanine reversible transport via proton symport, no gene assigned.
- ATP [cytoplasm] + H2O [cytoplasm] + Phosphate [extracellular] → ADP [cytoplasm] + H [cytoplasm] + 2 Phosphate [cytoplasm]. phosphate transport via ABC system (EC 3.6.3.27), encoded by pstA2 [Rv0936] or phoT [Rv0820].
- Phosphate [cytoplasm] ⇌ Phosphate [extracellular]. Inorganic phosphate exchange diffusion, encoded by pitA [Rv0545c] and pitB [Rv2281].
- Propionate-n-C30 [extracellular] ⇌ Propionate-n-C30 [cytoplasm]. Propionate transport diffusion, no gene assigned.
- phenol-phthiocerol-dimycocerosate-Mtb [cytoplasm] → phenol-phthiocerol-dimycocerosate-Mtb [extracellular]. ppdima translocase, encoded by lppX [Rv2945c].
- ATP [cytoplasm] + H2O [cytoplasm] + L-Proline [extracellular] → ADP [cytoplasm] + H [cytoplasm] + Phosphate [cytoplasm] + L-Proline [cytoplasm]. L proline transport via ABC system, encoded by proZ [Rv3756c] and proW [Rv3757c] and proV [Rv3758c] and proX [Rv3759c].
- H [extracellular] + L-Proline [extracellular] ⇌ H [cytoplasm] + L-Proline [cytoplasm]. L proline reversible transport via proton symport, no gene assigned.
- H [extracellular] + Pyruvate [extracellular] ⇌ H [cytoplasm] + Pyruvate [cytoplasm]. pyruvate reversible transport via proton symport, encoded by nanT [Rv1902c].
- ATP [cytoplasm] + H2O [cytoplasm] + D-Ribose [extracellular] → ADP [cytoplasm] + H [cytoplasm] + Phosphate [cytoplasm] + D-Ribose [cytoplasm]. D ribose transport via ABC system (EC 3.6.3.17), encoded by sugA [Rv1236] and sugB [Rv1237] and sugC [Rv1238].
- H [extracellular] + L-Serine [extracellular] ⇌ H [cytoplasm] + L-Serine [cytoplasm]. L serine reversible transport via proton symport, encoded by cycA [Rv1704c].
- H [extracellular] + Shikimate [extracellular] ⇌ H [cytoplasm] + Shikimate [cytoplasm]. shikimate transport in via proton symport, encoded by Rv1200.
- ATP [cytoplasm] + H2O [cytoplasm] + Sulfate [extracellular] → ADP [cytoplasm] + H [cytoplasm] + Phosphate [cytoplasm] + Sulfate [cytoplasm]. sulfate transport via ABC system (EC 3.6.3.25), encoded by Rv1739c or (cysA1 [Rv2397c] and cysW [Rv2398c] and cysT [Rv2399c] and subI [Rv2400c]).
- H [extracellular] + L-Threonine [extracellular] ⇌ H [cytoplasm] + L-Threonine [cytoplasm]. L threonine reversible transport via proton symport, encoded by Rv3737.
- ATP [cytoplasm] + H2O [cytoplasm] + Trehalose [extracellular] → ADP [cytoplasm] + H [cytoplasm] + Phosphate [cytoplasm] + Trehalose [cytoplasm]. trehalose transport via ABC system, encoded by sugA [Rv1236] and sugB [Rv1237] and sugC [Rv1238].
- H [extracellular] + L-Tryptophan [extracellular] ⇌ H [cytoplasm] + L-Tryptophan [cytoplasm]. L tryptophan reversible transport via proton symport, no gene assigned.
- ATP [cytoplasm] + H2O [cytoplasm] + Thiosulfate [extracellular] → ADP [cytoplasm] + H [cytoplasm] + Phosphate [cytoplasm] + Thiosulfate [cytoplasm]. thiosulfate transport via ABC system (EC 3.6.3.25), encoded by Rv1739c or (cysA1 [Rv2397c] and cysW [Rv2398c] and cysT [Rv2399c] and subI [Rv2400c]).
- H [extracellular] + tetradecanoate-n-C140 [extracellular] → H [cytoplasm] + tetradecanoate-n-C140 [cytoplasm]. Tetradecanoate transport via proton symport, no gene assigned.
- H [extracellular] + L-Tyrosine [extracellular] ⇌ H [cytoplasm] + L-Tyrosine [cytoplasm]. L tyrosine reversible transport via proton symport, no gene assigned.
- H [extracellular] + L-Valine [extracellular] ⇌ H [cytoplasm] + L-Valine [cytoplasm]. L valine reversible transport via proton symport, no gene assigned.
- ATP [cytoplasm] + H2O [cytoplasm] + D-Xylose [extracellular] → ADP [cytoplasm] + H [cytoplasm] + Phosphate [cytoplasm] + D-Xylose [cytoplasm]. D xylose transport via ABC system, encoded by sugA [Rv1236] and sugB [Rv1237] and sugC [Rv1238].
- H [extracellular] + octanoate-n-C80 [extracellular] → H [cytoplasm] + octanoate-n-C80 [cytoplasm]. Octanoate transport, no gene assigned.
- H [extracellular] + Decanoate-n-C100 [extracellular] → Decanoate-n-C100 [cytoplasm] + H [cytoplasm]. Decanoate transport, no gene assigned.
- H [extracellular] + Dodecanoate-n-C120 [extracellular] → Dodecanoate-n-C120 [cytoplasm] + H [cytoplasm]. Dodecanoate transport, no gene assigned.
- H [extracellular] + Hexadecenoate-n-C161 [extracellular] → H [cytoplasm] + Hexadecenoate-n-C161 [cytoplasm]. Hexadecenoate transport, no gene assigned.
- H [extracellular] + octadecenoate-n-C181 [extracellular] → H [cytoplasm] + octadecenoate-n-C181 [cytoplasm]. Octadecenoate transport, no gene assigned.
- H [extracellular] + Arachidic-acid [extracellular] → Arachidic-acid [cytoplasm] + H [cytoplasm]. Arachidic acid transport, no gene assigned.
- H [extracellular] + tetracosanoate-n-C240 [extracellular] → H [cytoplasm] + tetracosanoate-n-C240 [cytoplasm]. Tetracosanoate transport, no gene assigned.
- H [extracellular] + hexacosanoate-n-C260 [extracellular] → H [cytoplasm] + hexacosanoate-n-C260 [cytoplasm]. Hexacosanoate transport, no gene assigned.
- ATP [cytoplasm] + Cu2 [extracellular] + H2O [cytoplasm] → ADP [cytoplasm] + Cu2 [cytoplasm] + H [cytoplasm] + Phosphate [cytoplasm]. Copper transport via ABC system (EC 3.6.3.4), encoded by ctpB [Rv0103c].
- ATP [cytoplasm] + Cu2 [cytoplasm] + H2O [cytoplasm] → ADP [cytoplasm] + Cu2 [extracellular] + H [cytoplasm] + Phosphate [cytoplasm]. Copper export via ATPase (EC 3.6.3, 3.6.3.4), encoded by ctpB [Rv0103c].
- ATP [cytoplasm] + H2O [cytoplasm] + potassium [extracellular] → ADP [cytoplasm] + H [cytoplasm] + potassium [cytoplasm] + Phosphate [cytoplasm]. Potassium ABC transporter (EC 3.6.3.10, 3.6.3.12), encoded by kdpA [Rv1029] and kdpB [Rv1030] and kdpC [Rv1031].
- H [extracellular] + potassium [cytoplasm] ⇌ H [cytoplasm] + potassium [extracellular]. potassium proton antiporter, encoded by Rv3236c.
- potassium [cytoplasm] + Sodium [extracellular] ⇌ potassium [extracellular] + Sodium [cytoplasm]. potassium sodium antiporter, encoded by Rv3236c.
- H [extracellular] + L-Lactate [extracellular] ⇌ H [cytoplasm] + L-Lactate [cytoplasm]. L lactate reversible transport via proton symport, encoded by nanT [Rv1902c].
- H [extracellular] + L-Lactate [cytoplasm] → H [cytoplasm] + L-Lactate [extracellular]. L lactate transport out via proton antiport, encoded by Rv0191.
- H [extracellular] + Succinate [extracellular] ⇌ H [cytoplasm] + Succinate [cytoplasm]. succinate transport via proton symport, encoded by dctA [Rv2443].
- Succinate [cytoplasm] + L-tartrate [extracellular] ⇌ Succinate [extracellular] + L-tartrate [cytoplasm]. Tartratesuccinate antiporter, encoded by Rv1672c.

Genes: rocE, ansP1, ansP2, atpB, atpE, atpF, atpH, atpA, atpG, atpD, atpC, gabP, ctpI, chaA, proZ, proW, proV, proX, corA, Rv0143c, ctpB, cycA, irtA, irtB, dctA, sugI, sugA, sugB, sugC, ugpC, ugpB, ugpE, ugpA, kdpA, kdpB, kdpC, Rv3236c, uspA, uspB, uspC, nanT, Rv0191, narK3, narU, narK2, narK1, yjcE, amt, lppX, pstA2, phoT, pitA, pitB, Rv1200, Rv1739c, cysA1, cysW, cysT, subI, Rv1672c, Rv3737